Candidate Homo sapiens genes, from OCR of the figure and alias matching: VPS41

Caption: Schematic representation of Zn and Fe homeostasis cross-talk in plants. The excess zinc (Zn) results in the iron (Fe) deficiency (A), whereas excess Fe reduces the Zn concentration in plants at the physiological level (B). For the molecular bases of the Zn-Fe homeostasis cross-talk, the FIT protein, ZIP family transporters (ZIP3 and IRT3), and metal tolerance proteins (FRD3, MTP3, and HMA3) function as potential integrators of Zn and Fe nutrient signals in plants. (A) Under excess Zn conditions, the IRT1 acts as a transceptor to sense excess Zn2+ and orchestrates its own degradation to protect plants from highly reactive Zn2+, while the low-Zn-adaptive bZIP19/23 transcription factors are inactivated and inhibit the plant ZIP gene family transporters (such as ZIP5 and ZIP9) to regulate Zn homeostasis. In addition, metal tolerance proteins MTP3 and HMA3 are activated to facilitate Zn loading into xylem. However, the ZIP2 subfamily genes are independent of the bZIP19/23-mediated pathway and are under the control of the PHR1-dependent pathway, resulting in the Zn overaccumulation in plants. Furthermore, the expression of MTP3 and HMA3 is partially dependent on the FIT and contributes to Zn tolerance, while the FIT-independent FRD3 and YSL2 function in Zn and Fe homeostasis, respectively. (B) On the other hand, the deficient Zn-regulated ZIP family (such as ZIP3 and IRT3) and NAS1/4 transporters, contributing to Fe uptake and transport, are induced during Zn deficiency, leading to Fe sufficiency in plants. Consequently, the FBP (FIT-binding protein) inhibits the FIT activity, and the bHLH Ib and FIT transcription factors are repressed in adaptive to Zn deficiency and excess Fe, and then expression of NAS1/4, FRO2, and IRT1/2 are downregulated at the transcriptional level to modulate Zn and Fe homeostasis in plants. The arrows and flat-ended lines indicate the positive and negative influences, respectively.
Paper: Cross-Talks Between Macro- and Micronutrient Uptake and Signaling in Plants. Xiaoning Fan, et al. Front Plant Sci. 2021;12:663477. PMC8555580, F5
Pathway figure: Cross-Talks Between Macro- and Micronutrient Uptake and Signaling in Plants
